apo-[aequorin]--coelenterazine (cpd42773) in ModelSEED biochemistry

Formed in:
- Oplophorus luciferin + apo-[aequorin] <=> apo-[aequorin]--coelenterazine (rxn53984)
Consumed in:
- O2 + apo-[aequorin]--coelenterazine <=> [aequorin] (rxn53985)